OptFlux repository model iIN800: genome-scale metabolic model of Saccharomyces cerevisiae S288C

The model has 1706 reactions, 985 metabolites and 707 genes. Metabolites by compartment: cytosol 645, mitochondria 209, extracellular 131.

Subsystems (reactions, genes):
- Transport, extracellular: 303, 82
- Exchange reactions: 263, 0
- Fatty acid biosynthesis: 80, 17
- Transport, mitochondrial: 74, 19
- Salvage pathways: 66, 18
- Phospholipid biosynthesis: 53, 41
- Phenylalanine, tyrosine, and tryptophan biosynthesis (aromatic amino acids): 53, 29
- Fatty acid degradation: 46, 6
- Cytosolic fatty acid synthesis: 45, 3
- tRNA synthesis: 37, 37
- Glycolysis / Gluconeogenesis: 37, 23
- Sphingoglycolipid metabolism: 37, 19
- Pyrimidine metabolism: 35, 24
- Sterol biosynthesis: 34, 26
- Purine metabolism: 34, 23
- Glycine, serine, and threonine metabolism: 24, 20
- Glutamate metabolism (aminosugars metabolism): 21, 16
- Pentose phosphate pathway: 21, 16
- Galactose metabolism: 20, 12
- Pyruvate metabolism: 20, 18
- Arginine metabolism: 20, 18
- Glycerol metabolism (glycerolipid metabolism): 19, 17
- Folate metabolism: 18, 9
- Oxidative phosphorylation: 18, 15
- Mitochondrial type II fatty acid synthase: 18, 4
- Pantothenate and CoA metabolism: 17, 8
- Thiamine (vitamin B1) metabolism: 16, 5
- Branched chain amino acid metabolism (valine, leucine, and isoleucine): 16, 8
- Citrate cycle (TCA cycle): 15, 12
- Glycoprotein metabolism: 15, 15
- NAD biosynthesis: 14, 8
- Quinone biosynthesis: 14, 12
- Nicotinic acid synthesis from TRP: 13, 9
- Methionine metabolism: 12, 9
- Cysteine metabolism: 11, 9
- Pyridoxine (vitamin B6) metabolism: 11, 3
- Riboflavin metabolism: 11, 6
- Alanine and aspartate metabolism: 10, 10
- Histidine biosynthesis: 10, 10
- Lysine metabolism: 9, 5
- Histidine metabolism: 9, 7
- Porphyrin metabolism: 9, 9
- One carbon pool by folate: 9, 5
- Proline biosynthesis: 9, 4
- Anaplerotic reactions: 9, 9
- Other: 7, 0
- Trehalose metabolism: 7, 7
- Starch and sucrose metabolism: 7, 7
- Glutathione metabolism: 7, 7
- Fructose and mannose metabolism: 7, 6
- Metabolism of other sugars: 4, 3
- Glycogen metabolism: 4, 4
- Aminosugars metabolism: 4, 4
- Asparagine metabolism: 4, 4
- Proteins, peptides and amino acids metabolism: 3, 3
- Nitrogen metabolism: 3, 2
- Methane metabolism: 3, 3
- Glyoxalate and dicarboxylate metabolism: 3, 3
- Glycerol phosphate shuttle: 2, 0
- Beta-alanine metabolism: 2, 1
- Arabinose metabolism: 2, 1
- Cyanoamino acid metabolism: 2, 1

Biomass reaction Biomass production, nitrogen limited: 0.18657 L-valine_C5H11NO2 + 0.085 alpha,alpha-trehalose_C12H22O11 + 0.204 L-lysine_C6H14N2O2 + 0.044 L-methionine_C5H11NO2S + 59.276 ATP_C10H16N5O13P3 + 0.039 CMP_C9H14N3O8P + 0.02 sulfate_H2O4S + 0.207 L-leucine_C6H13NO2 + 0.004 dTMP_C10H15N2O8P + 0.003 dGMP_C10H14N5O7P + 0.04 GMP_C10H14N5O8P + 0.252 L-alanine_C3H7NO2 + lipids + 0.098 L-arginine_C6H14N4O2 + 0.231 L-glutamate_C5H9NO4 + 0.231 L-glutamine_C5H10N2O3 + 0.003 dCMP_C9H14N3O7P + 0.153 L-asparagine_C4H8N2O3 + 0.04 AMP_C10H14N5O7P + 0.142 L-isoleucine_C6H13NO2 + 0.16 L-threonine_C4H9NO3 + 0.225 L-serine_C3H7NO3 + 0.052 UMP_C9H13N2O9P + 0.071 L-histidine_C6H9N3O2 + 0.278 glycine_C2H5NO2 + 0.153 L-aspartate_C4H7NO4 + 0.667 glycogen + 0.963 1,3-beta-D-glucan + 0.994 mannan_C6H10O5 + 0.044 L-cysteine_C3H7NO2S + 0.028 L-tryptophan_C11H12N2O2 + 0.004 dAMP_C10H14N5O6P + 0.092 L-phenylalanine_C9H11NO2 + 0.118 L-proline_C5H9NO2 + 0.068 L-tyrosine_C9H11NO3 => 59.276 ADP_C10H15N5O10P2 + 59.305 phosphate_H3O4P + biomass

Biomass reaction Model-specific reaction, used to group lipid formation for biomass production (nitrogen limited): 8.3e-05 phosphatidylethanolamines_C7H12NO8PR2 + 6.2e-05 episterol_C28H46O + 0.000302 phosphatidylserine_C8H12NO10PR2 + 4.6e-05 4,4-dimethylzymosterol_C29H48O + 0.000167 ergosta-5,7,22,24(28)-tetraen-3beta-ol_C28H42O + 6.8e-05 fecosterol_C28H46O + 0.00166 phosphatidylcholines_C10H19NO8PR2 + 0.004632 ergosterol ester_C29H43O2R + 0.000723 acyl acids + 0.001656 1-phosphatidyl-1D-myo-inositols_C11H17O13PR2 + 9e-06 inositol-mannose-P-inositol-P-D-ceramide + 7.5e-05 inositol-mannose-P-inositol-P-P-ceramide + 1.5e-05 zymosterol_C27H44O + 0.003618 triglycerides_C6H5O6R3 + 0.005155 ergosterol_C28H44O + 7.4e-05 lanosterol_C30H50O => lipids